Organism: Acinetobacter calcoaceticus

Member: Acyl carrier protein, gene acpP, UniProt P80916
  Location: Cytoplasm
  Function: Carrier of the growing fatty acid chain in fatty acid biosynthesis.

Pathway: fatty acid biosynthesis (lipid metabolism) in Acinetobacter calcoaceticus.
